glycine betaine degradation III

Organisms with evidence: Arabidopsis thaliana, Saccharomyces cerevisiae, Homo sapiens, Mycoplasmoides pneumoniae M129, Hyphomicrobium methylovorum, Escherichia coli str. K-12 substr. MG1655, Sinorhizobium meliloti 1021, Methylorubrum extorquens AM1, Corynebacterium sp., Corynebacterium striatum, Streptococcus anginosus, Ruegeria pomeroyi DSS-3, Roseovarius nubinhibens ISM, Gallus gallus, Fusobacterium nucleatum, Salmonella enterica subsp. enterica serovar Typhimurium str. LT2
Source: MetaCyc
The source copy stores no step order; order and directions below are inferred from shared metabolites.

Reactions in order:
1. glycine betaine + oxygen + NADH + H+ => N,N-dimethylglycine + formaldehyde + NAD+ + H2O (EC 1.14.13.251; RXN-22705)
   enzyme: glycine betaine monooxygenase, gene not recorded
2. N,N-dimethylglycine + H2O + 2 oxidized ferredoxin [iron-sulfur] cluster => sarcosine + formaldehyde + 2 reduced ferredoxin [iron-sulfur] cluster + 2 H+ (EC 1.5.7.3; RXN-22744)
   enzyme: dimethylglycine dehydrogenase (ferredoxin), gene not recorded
3. sarcosine + H2O + 2 oxidized ferredoxin [iron-sulfur] cluster => glycine + formaldehyde + 2 reduced ferredoxin [iron-sulfur] cluster + 2 H+ (EC 1.5.7.3; RXN-22743)
   enzyme: sarcosine dehydrogenase (ferredoxin), gene not recorded
4. glycine + a 5,10-methylenetetrahydrofolate + H2O <=> L-serine + a tetrahydrofolate (EC 2.1.2.1; GLYOHMETRANS-RXN)
   enzyme: serine hydroxymethyltransferase [Arabidopsis thaliana], encoded by SHM1 (At4g37930)
   enzyme: serine hydroxymethyltransferase [Saccharomyces cerevisiae], encoded by SHM2 (YLR058C), SHM1 (YBR263W)
   enzyme: 5,10-methylenetetrahydrofolate:glycine hydroxymethyltransferase, gene not recorded (protein serine hydroxymethyltransferase)
   enzyme: serine hydroxymethyltransferase, gene not recorded (protein serine hydroxymethyltransferase subunit); cofactors: a tetrahydrofolate; inhibited by glyoxylate, pyridoxal 5'-phosphate, Na+, K+, Ca2+
   enzyme: serine hydroxymethyltransferase [Homo sapiens], encoded by SHMT2 (P34897); located in mitochondrion
   enzyme: serine hydroxymethyltransferase [Mycoplasma pneumoniae], encoded by glyA (MPN_576); located in cytosol
   enzyme: serine hydroxymethyltransferase [Homo sapiens], encoded by SHMT1 (P34896); located in cytosol
   enzyme: serine hydroxymethyltransferase, gene not recorded
   enzyme: serine hydroxymethyltransferase [Hyphomicrobium methylovorum], encoded by glyA (P34895); cofactors: pyridoxal 5'-phosphate
   enzyme: 5,10-methylenetetrahydrofolate:glycine hydroxymethyltransferase [Escherichia coli], encoded by glyA (b2551); cofactors: pyridoxal 5'-phosphate; inhibited by methylmethanethiosulfonate, 5,5'-dithio-bis-2-nitrobenzoate, chloride (competitive), D-alanine; located in cytosol
   enzyme: serine hydroxymethyltransferase, gene not recorded; cofactors: pyridoxal 5'-phosphate; inhibited by pyridoxamine 5'-phosphate
   enzyme: serine hydroxymethyltransferase [Sinorhizobium meliloti], encoded by glyA1 (R01208); cofactors: pyridoxal 5'-phosphate
   enzyme: 5,10-methylenetetrahydrofolate:glycine hydroxymethyltransferase [Methylobacterium extorquens], encoded by glyA; located in cytosol
5. L-serine => 2-aminoprop-2-enoate + H2O (RXN-15125)
   enzyme: L-serine dehydratase [Homo sapiens], encoded by SDS (P20132), SDSL (Q96GA7)
   enzyme: L-serine dehydratase [Escherichia coli], encoded by tdcB (b3117), sdaA (b1814); located in cytosol
   enzyme: L-serine dehydratase [Corynebacterium sp.], encoded by sdaA (Q8NQ09)
   enzyme: L-serine dehydratase [Escherichia coli], encoded by tdcG (b4471), sdaB (b2797)
6. 2-aminoprop-2-enoate => 2-iminopropanoate (RXN-15124; spontaneous)
   enzyme: Cystine lyase CORI3 [Arabidopsis thaliana], encoded by CORI3 (At4g23600)
   enzyme: Cystathionine gamma-lyase [Homo sapiens], encoded by CTH (P32929)
   enzyme: Putative cystathionine beta-lyase [Saccharomyces cerevisiae], encoded by IRC7 (YFR055W); located in cytoplasm
   enzyme: Cystathionine beta-lyase [Saccharomyces cerevisiae], encoded by STR3 (YGL184C); located in peroxisomal membrane
   enzyme: Cysteine-S-conjugate beta-lyase [Corynebacterium striatum], encoded by metC (Q64HC5)
   enzyme: enzyme [Streptococcus anginosus], encoded by lcd (Q8L0M8)
   enzyme: Kynurenine--oxoglutarate transaminase 3 [Homo sapiens], encoded by CCBL2 (Q6YP21)
   enzyme: Kynurenine--oxoglutarate transaminase 1 [Homo sapiens], encoded by CCBL1 (Q16773)
   enzyme: Cystathionine beta-lyase, chloroplastic [Arabidopsis thaliana], encoded by CBL1 (At3g57050)
   enzyme: Cysteine synthase B [Escherichia coli], encoded by cysM (b2421); located in cytosol
   enzyme: Cysteine synthase A [Escherichia coli], encoded by cysK (b2414); located in cytosol
   enzyme: L-cysteate sulfo-lyase [Ruegeria pomeroyi], encoded by cuyA (SPOA0158)
   enzyme: L-cysteate sulfo-lyase [Roseovarius nubinhibens], encoded by cuyA (ISM_09626)
   enzyme: D-cysteine desulfhydrase [Escherichia coli], encoded by dcyD (b1919); located in cytosol
   enzyme: L-serine dehydratase/L-threonine deaminase [Homo sapiens], encoded by SDS (P20132)
   enzyme: Serine dehydratase-like [Homo sapiens], encoded by SDSL (Q96GA7)
   enzyme: L-threonine dehydratase catabolic TdcB [Escherichia coli], encoded by tdcB (b3117); located in cytosol
   enzyme: enzyme [Corynebacterium sp.], encoded by sdaA (Q8NQ09)
   enzyme: L-serine dehydratase TdcG [Escherichia coli], encoded by tdcG (b4471)
   enzyme: L-serine dehydratase 1 [Escherichia coli], encoded by sdaA (b1814); located in cytosol
   enzyme: L-serine dehydratase 2 [Escherichia coli], encoded by sdaB (b2797)
   enzyme: D-serine dehydratase [Escherichia coli], encoded by dsdA (b2366); located in cytosol
   enzyme: D-serine dehydratase [Gallus gallus], encoded by chDSD (A9CP13)
   enzyme: enzyme [Fusobacterium nucleatum], encoded by cdl (Q8L0X3)
   enzyme: Protein MalY [Escherichia coli], encoded by malY (b1622); located in cytosol
   enzyme: Cystathionine beta-lyase MetC [Escherichia coli], encoded by metC (b3008); located in cytosol
   enzyme: UPF0597 protein YhaM [Escherichia coli], encoded by cyuA (b4470); located in cytosol
   enzyme: Tryptophanase [Escherichia coli], encoded by tnaA (b3708); located in cytosol
7. 2-iminopropanoate + H2O => pyruvate + ammonium (EC 3.5.99.10; RXN-15127; spontaneous)
   enzyme: 2-iminopropanoate deaminase [Salmonella enterica], encoded by ridA (STM4458)

Genes (32): SHM1, SHM2, SHMT2, glyA, SHMT1, glyA1, SDS, SDSL, tdcB, sdaA, tdcG, sdaB, CORI3, CTH, IRC7, STR3, metC, lcd, CCBL2, CCBL1, CBL1, cysM, cysK, cuyA, dcyD, dsdA, chDSD, cdl, malY, cyuA, tnaA, ridA

Identifier: PWY-8325
Pathway class: Glycine Betaine Degradation
Expected taxonomic range: Archaea; Bacteria
